MNXR185610: cathepsin X

Reaction: Peptides-holder + L-Amino-Acids = Cathepsin-X-Substrates + H2O
Not balanced or not checked.
Compounds:
- Peptides-holder (MNXM1091371; seedM:cpd36163), C2H3NO2*2, charge 0, SMILES [*][NH2+][C@@H]([*])C(=O)[O-]
- L-Amino-Acids (MNXM527727; seedM:cpd27352), C2H4NO2*, charge 0, SMILES [*][C@H]([NH3+])C(=O)[O-]
- Cathepsin-X-Substrates (MNXM1091468; seedM:cpd37114), C4H5N2O3*3, charge 0, SMILES [*][NH2+][C@@H]([*])C(=O)N[C@@H]([*])C(=O)[O-]
- H2O (WATER; mnx:WATER), H2O, charge 0, SMILES [H]O[H]
EC numbers: 3.4.18.1 (cathepsin X)

The same reaction in each source database:
- ModelSEED rxn44231: H2O + Cathepsin-X-Substrates = L-Amino-Acids + Peptides-holder
